Pathway figure: Scaling the tips of the ALPS
Paper: Scaling the tips of the ALPS. Frédéric Rieux-Laucat, et al. Biomed J. 2021 Aug;44(4):383-387. PMC8514845, F2
Possible Homo sapiens genes, matched automatically to the figure's text: STAT3, PIAS3, SOCS3
Possible Mus musculus genes, matched automatically to the figure's text: Stat3, Pias3, Socs3, Myc

Caption: Overview of the STAT3 signaling pathway. (From reference .)
